Isogloboside Fuc-iGb3Cer (d18:0)

SwissLipids class SLM:000758279.
Synonyms: alpha-L-Fuc-(1->2)-alpha-D-Gal-(1->3)-beta-D-Gal-(1->4)-beta-D-Glc-(1<->1')-ceramide(d18:0)
Parent class: Isogloboside Fuc-iGb3Cer
Formula: C43H78NO22R
SMILES: O([C@@H]1[C@H](O[C@@H](OC[C@@H]([C@@H](CCCCCCCCCCCCCCC)O)NC(*)=O)[C@@H]([C@H]1O)O)CO)[C@H]2[C@@H]([C@H]([C@H]([C@H](O2)CO)O)O[C@@H]3[C@@H]([C@H]([C@H]([C@H](O3)CO)O)O)O[C@@H]4O[C@H]([C@H]([C@H]([C@@H]4O)O)O)C)O
ChEBI: CHEBI:141098
Lipid structures in the class: 85